Curated chemical-gene interactions, Comparative Toxicogenomics Database
Organism: Peromyscus leucopus

The compound results in increased cleavage of protein:
- CASP3, PARP1 (PMID 21132278)

Compound: Polycyclic Aromatic Hydrocarbons (MeSH D011084)
